Reaction: nitrite (MNXM107) + 6 Periplasmic cytochromes c type - reduced (MNXM146439) = 6 Periplasmic cytochromes c type oxidized (MNXM146440) + NH4(+) (MNXM729302) + 2 H2O (WATER)
Not balanced or not checked.
Compounds:
- nitrite (MNXM107; chebi:16301), NO2, charge -1, SMILES O=N[O-]
- Periplasmic cytochromes c type - reduced (MNXM146439; biggM:ppcr)
- Periplasmic cytochromes c type oxidized (MNXM146440; biggM:ppco)
- NH4(+) (MNXM729302; chebi:28938), H4N, charge 1, SMILES [H][N+]([H])([H])[H]
- H2O (WATER; mnx:WATER), H2O, charge 0, SMILES [H]O[H]

The same reaction in each source database:
- BiGG: 2 H2O H2O + Ammonium + 6 Periplasmic cytochromes c type oxidized = 8 H+ + Nitrite + 6 Periplasmic cytochromes c type - reduced

Names: Nitrite reductase (cytochrome) periplasmic

Source identifiers: BiGG NTRIRfcpp
MetaNetX MNXR102067
